dihydroorotate dehydrogenase, type 2 (Dihydroorotate dehydrogenase (quinone), pyrD, UniProt Q02PL5)

Organism: Pseudomonas aeruginosa UCBPP-PA14
EC: 1.3.5.2

Function
Catalyzes the conversion of dihydroorotate to orotate with quinone as electron acceptor.

Reactions catalysed
4,5-Dihydroorotic acid + Ubiquinone-1 => Ubiquinol-1 + Orotic acid